Organism: Pseudoalteromonas translucida (strain TAC 125)

Sub-pathway: (R)-lactate from methylglyoxal
Step 2 of 2: Hydroxyacylglutathione hydrolase, gene gloB (PSHAa1966), UniProt Q3IIR9, EC 3.1.2.6
  an S-(2-hydroxyacyl)glutathione + H2O = a 2-hydroxy carboxylate + glutathione + H(+) [RHEA:21864]
  Cofactors: Zn(2+)
  Evidence for the pathway: by sequence model

Pathway: methylglyoxal degradation (secondary metabolite metabolism) in Pseudoalteromonas translucida (strain TAC 125).
